Organism: Homo sapiens

Components:
PPP4C (Serine/threonine-protein phosphatase 4 catalytic subunit, UniProt P60510)
PPP4R2 (Serine/threonine-protein phosphatase 4 regulatory subunit 2, UniProt Q9NY27)

EC: 3.1.3.16
Rhea reactions: RHEA:20629, RHEA:47004
Reactome: R-HSA-5687751
Evidence: physical interaction evidence used in manual assertion (ECO:0000353); intact:EBI-2476215

Complex: PPP4C-PPP4R2 protein phosphatase 4 complex
Complex Portal accession: CPX-156
Also called: PPP4C-PPP4R2 PP4 complex

PP2A-type phosphatase implicated in a variety of critical biological processes.

Gene Ontology: phosphoprotein phosphatase activity (GO:0004721); protein phosphatase 4 complex (GO:0030289); manganese ion binding (GO:0030145)